Arvcf (MGI:MGI:109620)
GO-CAM causal activity model. Organism: Mus musculus.

Annotated activities:
- Arvcf acts causally upstream of or within calcium-dependent cell-cell adhesion [PMID 11058098]
- Arvcf has protein binding; input Cdh2 [PMID 11719554]
- Arvcf has protein binding; input Cdh15 [PMID 11058098]
- Arvcf has protein binding; input Cdh1 [PMID 11058098]
Other statements:
- Arvcf (located in cytoplasm) [PMID 11719554]
- Arvcf (located in nucleus) [PMID 11058098]
- Arvcf (located in plasma membrane) [PMID 11058098]